Text mining of the figure suggests these Homo sapiens genes: RAD17, TOPBP1, ATRIP, ATR

Caption: A schematic diagram illustrating miR-185 and ATR function in radiation response. ATR is activated by DNA damage resulting from exposure to ionizing radiation in combination with a series proteins such as replication protein A (RPA), ATR-interacting protein (ATRIP), DNA topoisomerase II-binding protein 1 (TOPBP1), RAD17 and the 9-1-1 complex (Flynn and Zou). Activated ATR phosphorylates its effector kinase Chk1. Consequently, the ATR-Chk1 pathway has an important role in detecting DNA damage, initiating DNA repair and coordinating with other cellular processes, and serves as a central safeguard of the genome. However, elevation of miR-185 represses the ATR-Chk1 pathway and sensitizes cancer cells to ionizing radiation by promoting apoptosis and inhibition of proliferation
Paper: Repression of ATR pathway by miR-185 enhances radiation-induced apoptosis and proliferation inhibition. J Wang, et al. Cell Death Dis. 2013 Jun;4(6):e699. PMC3702279, F5
Pathway figure: Schematic diagram illustrating miR-185 and ATR function in radiation response
